A compound

Properties
  Formula: C50H99NO9
  Exact mass: 857.7320
  Mol weight: 858.32

This compound is KRN 7000.
KEGG compound C16892

Cross-references
  CAS: 158021-47-7
  PubChem: 135626073
  KNApSAcK: C00044850
  PDB-CCD: AGH[PDBj]
